# 9-Hydroxybenzo[a]pyrene-4,5-oxide
KEGG compound C14854
Also called: 9-Hydroxybenzo[a]pyrene-4,5-epoxide

[Properties]
* Formula: C20H12O2
* Exact mass: 284.0837
* Mol weight: 284.31

[Reactions]
* 9-Hydroxybenzo[a]pyrene + NADPH + Oxygen + H+ <=> 9-Hydroxybenzo[a]pyrene-4,5-oxide + NADP+ + H2O (R07087, EC 1.14.14.1, 1.14.14.-)

[Pathways]
* Metabolism of xenobiotics by cytochrome P450 (map00980)
* Chemical carcinogenesis - DNA adducts (map05204)

[Cross-references]
* CAS: 61133-85-5
* PubChem: 17395852
* ChEBI: 34513
* NIKKAJI: J1.461.319F
